# Zinc finger, CCHC domain containing 10 (gene ZCCHC10, UniProt A7E3S6, BMDBP01747)

Organism: Bos taurus
Type: enzyme
General function: Involved in nucleic acid binding

## Associated metabolites
trans-Aconitic acid; Zinc